Biosynthetic pathway for zeaxanthin, directed by the Erwinia crt cluster in E
Maize cDNAs Expressed in Endosperm Encode Functional Farnesyl Diphosphate Synthase with Geranylgeranyl Diphosphate Synthase Activity. Miguel Cervantes-Cervantes, et al. Plant Physiol. 2006 May;141(1):220-231. PMC1459322, F1

Biosynthetic pathway for zeaxanthin, directed by the Erwinia crt cluster in E. coli, and color complementation strategy. CRTE, Bacterial version of GGPPS; CRTB, phytoene synthase; CRTI, phytoene desaturase; CRTY, lycopene β-cyclase; CRTZ, β-carotene hydroxylase; CRTX, zeaxanthin glucosyl transferase.
